Organism: Homo sapiens

Steps in order:

Step 1: RUNX1:CBFB binds CBP
RUNX1:CBFB + CREBBP => RUNX1:CBFB:CBP
Compartment: nucleoplasm
The RUNX1:CBFB complex binds CREBBP (CBP) histone acetyltransferase. The interaction involves the C-terminal domain of RUNX1 (Oakford et al. 2010).
Where:
  RUNX1:CBFB = complex of RUNX1, CBFB
  RUNX1:CBFB:CBP = complex of RUNX1:CBFB, CREBBP
Evidence (PubMed): 20439113
Follows, from another pathway: CBFB binds RUNX1
Next: step 2

Step 2: RUNX1:CBFB:CREBBP binds the CSF2 (GM-CSF) gene promoter
CSF2 gene + RUNX1:CBFB:CBP => RUNX1:CBFB:CBP:GM-CSF gene
Compartment: nucleoplasm
The complex of the RUNX1:CBFB heterodimer and histone acetyltransferase CREBBP (CBP) binds the promoter of the CSF2 (GM-CSF) gene, encoding Granulocyte-macrophage colony-stimulating factor (Oakford et al. 2010). RUNX1 can also recruit the SWI/SNF complex to the CSF2 gene promoter (Bakshi et al. 2010).
Where:
  RUNX1:CBFB:CBP:GM-CSF gene = complex of CSF2 gene, RUNX1:CBFB:CBP
Evidence (PubMed): 20439113, 20506188
Next: step 3

Step 3: CSF2 (GM-CSF) gene expression is stimulated by RUNX1 and CREBBP
CSF2 gene [nucleoplasm] => CSF2 [extracellular region]
Positive regulators: RUNX1:CBFB:CBP:GM-CSF gene [nucleoplasm] (active unit: RUNX1:CBFB:CBP)
Binding of the RUNX1:CBFB complex associated with the histone acetyltransferase (HAT) CREBBP (CBP) to the promoter of the CSF2 gene, encoding Granulocyte-macrophage colony stimulating factor (GM-CSF), stimulates CSF2 transcription. HAT activity of CREBBP is required for RUNX1-mediated stimulation of CSF2 expression. GM-CSF is involved in myeloid cell differentiation (Oakford et al. 2010). It has not been fully elucidated how recruitment of the SWI/SNF complex to the CSF2 promoter by RUNX1 affects CSF2 transcription (Bakshi et al. 2010).
Evidence (PubMed): 20439113, 20506188

Step 4: RUNX1:CBFB binds the LGALS3 gene promoter
RUNX1:CBFB + LGALS3 gene => RUNX1:CBFB:LGALS3 gene
Compartment: nucleoplasm
The RUNX1:CBFB complex binds to the RUNX1 response element in the promoter of the LGALS3 gene, encoding Galectin-3 (Zhang et al. 2009).
Where:
  RUNX1:CBFB:LGALS3 gene = complex of RUNX1:CBFB, LGALS3 gene
Evidence (PubMed): 19020999
Follows, from another pathway: CBFB binds RUNX1
Next: step 5

Step 5: LGALS3 gene expression is stimulated by RUNX1 and RUNX2
LGALS3 gene [nucleoplasm] => LGALS3 [plasma membrane]
Positive regulators: RUNX2:CBFB:LGALS3 gene [nucleoplasm] (active unit: RUNX2:CBFB) | RUNX1:CBFB:LGALS3 gene [nucleoplasm] (active unit: RUNX1:CBFB)
Binding of the RUNX1:CBFB or RUNX2:CBFB complex to RUNX response elements in the promoter of the LGALS3 gene stimulates LGLAS3 transcription. The LGALS3 gene encodes Galectin-3, which is highly expressed in pituitary tumors and glioma (Vladimirova et al. 2008, Zhang et al. 2009). Galectin-3 is expressed in myeloid progenitors and its levels increase during the maturation process (Le Marer 2000).
Where:
  RUNX2:CBFB:LGALS3 gene = complex of RUNX2:CBFB, LGALS3 gene
  RUNX2:CBFB = complex of RUNX2, CBFB
  RUNX2 = any of RUNX2-P1, RUNX2-P2
Evidence (PubMed): 19020999, 18438928, 10816326
Follows, from another pathway: RUNX2:CBFB binds the LGALS3 gene promoter

Step 6: RUNX1 binds the PRKCB gene promoter
PRKCB gene + RUNX1:CBFB => RUNX1:CBFB:PRKCB gene
Compartment: nucleoplasm
The RUNX1:CBFB complex binds the promoter of the PRKCB gene, encoding protein kinase C beta (Hug et al. 2004).
Where:
  RUNX1:CBFB:PRKCB gene = complex of PRKCB gene, RUNX1:CBFB
Evidence (PubMed): 14561740
Follows, from another pathway: CBFB binds RUNX1
Next: step 7

Step 7: PRKCB gene expression is stimulated by RUNX1
PRKCB gene [nucleoplasm] => PRKCB [cytosol]
Positive regulators: RUNX1:CBFB:PRKCB gene [nucleoplasm] (active unit: RUNX1:CBFB)
Binding of the RUNX1:CBFB complex to the promoter of the PRKCB gene, encoding Protein kinase C-beta, stimulates PRKCB transcription. RUNX1-mediated upregulation of PRKCB expression may contribute to apoptosis of myeloid cells (Hug et al. 2004).
Evidence (PubMed): 14561740

Participating genes (7): CBFB, CREBBP, CSF2, LGALS3, PRKCB, RUNX1, RUNX2

Pathway: RUNX1 regulates transcription of genes involved in differentiation of myeloid cells
Reactome R-HSA-8939246; GO: regulation of myeloid cell differentiation (GO:0045637)

Part of: Transcriptional regulation by RUNX1

The RUNX1:CBFB complex regulates expression of genes involved in differentiation of myeloid progenitors which can commit to hematopoietic lineages that lead to generation of platelets, erythrocytes, leukocytes or monocytes.
The RUNX1:CBFB complex recruits histone acetyltransferase CREBBP (CBP) to the promoter of the CSF2 gene, encoding Granulocyte-macrophage colony stimulating factor (GM-CSF), thus inducing GM-CSF expression (Oakford et al. 2010). GM-CSF induces growth, differentiation and survival of macrophages, granulocytes, erythrocytes and megakaryocytes from myeloid progenitors (Barreda et al. 2004).
The RUNX1:CBFB complex directly stimulates transcription of the LGALS3 gene, encoding galectin-3 (Zhang et al. 2009). Galectin-3 is expressed in myeloid progenitors and its levels increase during the maturation process (Le Marer 2000).
The PRKCB gene, encoding protein kinase C-beta, which regulates apoptosis of myeloid cells, is directly transactivated by the RUNX1:CBFB complex (Hu et al. 2004).
Evidence (PubMed): 20439113, 19020999, 10816326, 15062647, 14561740